Alcohol Withdrawal Seizures
Organism: Homo sapiens
Source: DisGeNet, disease

Members (2):
- MPDZ, SLC29A1